Target: LRRC37A3
Organism: Homo sapiens
Identifier: O60309
Protein name: Leucine-rich repeat-containing protein 37A3

Regulation collected from pathway and interaction resources:
FOXP3 (Forkhead box protein P3) regulates transcription of LRRC37A3 [HTRIdb; PMID 20554955]

Intercellular roles and location: cell surface, plasma membrane transmembrane, transmembrane, transmembrane predicted